ent-kauran-17-oate (cpd23922) in ModelSEED biochemistry

formula C20H31O2, charge -1, mass 304.0; SMILES CC1(C)CCCC2(C)C1CCC13CC(CCC12)C(C(=O)[O-])C3; InChIKey KNCGYSOHQZGPKT-UHFFFAOYSA-M

Synonyms: ent-kauran-17-oic acid; kauralexin A1

MetaCyc CPD-13539

Formed in:
- NADPH + O2 + H+ + ent-Kaurene => H2O + NADP + ent-kauran-17-oate (rxn23034, EC 1.14.13.-)
Consumed in:
- NADPH + O2 + ent-kauran-17-oate => H2O + NADP + H+ + ent-kaur-19-al-17-oate (rxn23032, EC 1.14.13.-)
- O2 + ent-kauran-17-oate => H2O + ent-kaur-19-al-17-oate (rxn45842)